selamectin
Chlorocebus aethiops, Comparative Toxicogenomics Database, MeSH C414354

Effects on cell and tissue processes:
- selamectin results in decreased viral life cycle, in Vero Cells (PMID 32149769)
